ADCK1 (aarF domain containing kinase 1)
Signalling relations curated in SPIKE. Organism: Homo sapiens.

Interacts with: RAB1A (Y2H) [PMID 17145710]